Curated chemical-gene interactions, Comparative Toxicogenomics Database
Organism: organism not stated

The compound results in decreased activity of:
- TGFB1 (PMID 21760731)

Compound: San-Huang-Xie-Xin-Tang (MeSH C501029)
